Glutathione (part 1 of 7)
Mus musculus, Comparative Toxicogenomics Database, MeSH D005978

Glutathione results in increased expression of mRNA:
- Igf1, Igfals, Igfbp3 (PMID 19805407)
- Abca1, Ppara (PMID 25204422)

Glutathione results in decreased expression of protein:
- Cd36 (PMID 26187465)
- Keap1 (PMID 38768936)
- Nqo1 (PMID 20800667)

Glutathione deficiency affects the activity of protein:
- Gsr, Sod1 (PMID 15707499)

Glutathione results in increased activity of protein:
- Casp3 (PMID 10385654)

Glutathione binds to protein:
- Gsta3 (PMID 8910329)

Glutathione results in increased expression of protein:
- Hmox1 (PMID 38768936)

Glutathione deficiency results in increased phosphorylation of protein:
- Jun (PMID 12774022)

Interactions in context:
- Glutathione promotes the reaction [Quercetin results in increased expression of ABCA1 mRNA] (PMID 25204422)
- Quercetin promotes the reaction [Glutathione results in increased expression of ABCA1 mRNA] (PMID 25204422)
- ABCB4 protein affects the export of Glutathione (PMID 11302927)
- ABCC1 protein affects the export of Glutathione (PMID 15561710)
- ABCC1 protein affects the reaction [AGT protein results in decreased abundance of Glutathione] (PMID 17272743)
- ABCC1 protein promotes the reaction [Nitric Oxide results in increased secretion of Glutathione] (PMID 16679408)
- buthionine sulfoximine ethyl ester promotes the reaction [ABCC1 protein results in increased export of Glutathione] (PMID 12504668)
- ABCC2 protein affects the transport of Glutathione (PMID 16611851)
- [GCLM protein mutant form results in decreased abundance of Glutathione] which results in decreased expression of ACSL5 mRNA (PMID 38830566)
- [GCLM protein mutant form results in decreased abundance of Glutathione] which results in increased methylation of ACSL5 promoter (PMID 38830566)
- Glutathione inhibits the reaction [arsenite results in increased expression of ACTA2 protein] (PMID 38703806)
- [GCLM protein mutant form results in decreased abundance of Glutathione] which results in decreased methylation of ADGRB2 promoter (PMID 38830566)
- AGT protein modified form results in decreased abundance of Glutathione (PMID 30703374)
- AGT protein promotes the reaction [GSR protein affects the chemical synthesis of Glutathione] (PMID 17272743)
- AGT protein results in decreased abundance of Glutathione (PMID 17272743)
- FNDC5 protein inhibits the reaction [AGT protein modified form results in decreased abundance of Glutathione] (PMID 30703374)
- AHR protein promotes the reaction [Tetrachlorodibenzodioxin results in increased abundance of Glutathione] (PMID 12398935)
- [Glutathione co-treated with Quercetin] promotes the reaction [APOA1 protein results in increased export of Cholesterol] (PMID 25204422)
- APOE gene mutant form results in decreased abundance of Glutathione (PMID 24933211)
- notoginsenoside R1 inhibits the reaction [APOE gene mutant form results in decreased abundance of Glutathione] (PMID 24933211)
- APP protein modified form results in decreased abundance of Glutathione (PMID 29545167)
- vitexin inhibits the reaction [APP protein modified form results in decreased abundance of Glutathione] (PMID 29545167)
- SOD1 gene mutant form inhibits the reaction [Glutathione results in increased expression of ATF6 protein modified form] (PMID 27349771)
- [ATG5 gene mutant form results in increased activity of NFE2L2 protein] affects the reaction [Acetaminophen affects the abundance of Glutathione] (PMID 22491424)
- [ATG5 gene mutant form results in increased activity of NFE2L2 protein] which affects the abundance of Glutathione (PMID 22491424)
- ATG5 protein affects the abundance of Glutathione (PMID 22491424)
- ATG5 protein affects the reaction [Acetaminophen affects the abundance of Glutathione] (PMID 22491424)
- Glutathione inhibits the reaction [[Vehicle Emissions results in increased abundance of Particulate Matter] which results in decreased activity of ATP5F1A protein] (PMID 38768936)
- Glutathione inhibits the reaction [Acrolein results in increased expression of BAX protein] (PMID 24376112)
- BCL2 protein results in decreased export of Glutathione (PMID 15561710)
- [diethyl maleate results in decreased abundance of Glutathione] which results in increased expression of BCL2 mRNA (PMID 22564015)
- Glutathione inhibits the reaction [Acrolein results in decreased expression of BCL2 protein] (PMID 24376112)
- Glutathione inhibits the reaction [[sodium arsenite results in increased abundance of Arsenic] which results in decreased expression of BCL2 protein] (PMID 36689145)
- Glutathione inhibits the reaction [manganese chloride results in increased expression of BNIP3 protein] (PMID 19442826)
- Glutathione inhibits the reaction [Acrolein results in increased cleavage of CASP3 protein] (PMID 24376112)
- Glutathione inhibits the reaction [Buthionine Sulfoximine results in increased activity of CASP3 protein] (PMID 33309544)
- Glutathione inhibits the reaction [[sodium arsenite results in increased abundance of Arsenic] which results in increased cleavage of CASP3 protein] (PMID 36689145)
- Glutathione promotes the reaction [FAS protein results in increased activity of CASP3 protein] (PMID 10385654)
- Glutathione inhibits the reaction [Acrolein results in increased expression of CASP8 protein] (PMID 24376112)
- Glutathione inhibits the reaction [Buthionine Sulfoximine results in increased activity of CASP9 protein] (PMID 33309544)
- Glutathione inhibits the reaction [[sodium arsenite results in increased abundance of Arsenic] which results in increased cleavage of CASP9 protein] (PMID 36689145)
- CAT inhibits the reaction [Buthionine Sulfoximine results in decreased abundance of Glutathione] (PMID 26187465)
- CAT protein inhibits the reaction [casiopeina II results in decreased abundance of Glutathione] (PMID 21354300)
- CAT protein results in decreased susceptibility to Glutathione (PMID 19419996)
- [INS1 protein co-treated with Glutathione] affects the activity of CAT protein (PMID 25362599)
- [Streptozocin co-treated with INS1 protein co-treated with Glutathione] affects the expression of CAT mRNA (PMID 25362599)
- [GCLM gene mutant form results in decreased abundance of Glutathione] which results in increased expression of CBR3 protein (PMID 25446851)
- CBS gene mutant form results in decreased abundance of Glutathione (PMID 15016621)
- [GCLC mRNA results in increased abundance of Glutathione] which results in decreased expression of CD36 protein (PMID 26187465)
- Glutathione inhibits the reaction [LHB protein results in increased abundance of CEBPB mRNA] (PMID 21220312)
- CFTR protein affects the export of Glutathione (PMID 15561710)
- Glutathione inhibits the reaction [Melitten binds to and results in decreased activity of CHUK protein] (PMID 17067557)
- Glutathione inhibits the reaction [Melitten inhibits the reaction [Nitroprusside results in increased activity of CHUK protein]] (PMID 17067557)
- Glutathione inhibits the reaction [arsenite results in increased expression of COL3A1 protein] (PMID 38703806)
- Glutathione inhibits the reaction [arsenite results in increased expression of CPS1 protein] (PMID 38703806)
- Glutathione deficiency promotes the reaction [Tobacco Smoke Pollution results in increased secretion of and results in increased expression of CXCL1 protein] (PMID 26149495)
- [Buthionine Sulfoximine results in decreased abundance of Glutathione] which results in increased expression of CYP1A1 mRNA (PMID 18078826)
- Glutathione affects the reaction [andrographolide affects the reaction [beta-Naphthoflavone results in increased expression of CYP1A1 mRNA]] (PMID 21094198)
- Glutathione affects the reaction [beta-Naphthoflavone results in increased expression of CYP1A1 mRNA] (PMID 21094198)
- Glutathione inhibits the reaction [Alcohols results in increased expression of CYP2E1 protein] (PMID 28803762)
- Glutathione inhibits the reaction [Brefeldin A results in increased expression of DDIT3 protein] (PMID 20493918)
- Glutathione inhibits the reaction [Thapsigargin results in increased expression of DDIT3 protein] (PMID 20493918)
- Glutathione inhibits the reaction [Alcohols results in increased expression of DGAT1 protein] (PMID 28803762)
- Glutathione inhibits the reaction [[sodium arsenite results in increased abundance of Arsenic] which results in increased expression of DIABLO mRNA] (PMID 36689145)
- Glutathione inhibits the reaction [[sodium arsenite results in increased abundance of Arsenic] which results in increased expression of DIABLO protein] (PMID 36689145)
- [GCLM protein mutant form results in decreased abundance of Glutathione] which results in decreased methylation of DNAJA1 promoter (PMID 38830566)
- [GCLM protein mutant form results in decreased abundance of Glutathione] which results in increased expression of DNAJA1 mRNA (PMID 38830566)
- [GCLM protein mutant form results in decreased abundance of Glutathione] which results in decreased expression of DNMT1 mRNA (PMID 38830566)
- [Acetaminophen results in decreased abundance of Glutathione] which results in increased phosphorylation of and results in increased activity of EGFR protein (PMID 28123000)
- [phorone results in decreased abundance of Glutathione] which results in increased phosphorylation of and results in increased activity of EGFR protein (PMID 28123000)
- FAS protein affects the chemical synthesis of Glutathione (PMID 23628456)
- FAS protein affects the reaction [Acetaminophen affects the chemical synthesis of Glutathione] (PMID 23628456)
- [FAS protein results in increased expression of GCLC mRNA] which results in increased chemical synthesis of Glutathione (PMID 23628456)
- [FAS protein results in increased expression of GCLC protein] which results in increased chemical synthesis of Glutathione (PMID 23628456)
- Glutathione inhibits the reaction [Acrolein results in increased expression of FASL protein] (PMID 24376112)
- Glutathione inhibits the reaction [Alcohols results in increased expression of FASN protein] (PMID 28803762)
- Glutathione affects the reaction [Sodium Selenite results in increased expression of FOS mRNA] (PMID 18449455)
- Glutathione inhibits the reaction [Asbestos, Crocidolite results in increased expression of FOS mRNA] (PMID 15520183)
- Glutathione inhibits the reaction [tert-Butylhydroperoxide results in increased expression of FOS mRNA] (PMID 15105052)
- Glutathione inhibits the reaction [Asbestos, Crocidolite results in increased expression of FOSL1 mRNA] (PMID 15520183)
- Glutathione affects the reaction [[sodium arsenite results in increased abundance of Arsenic] which affects the expression of FOXA2 mRNA] (PMID 36689145)
- Glutathione affects the reaction [[sodium arsenite results in increased abundance of Arsenic] which affects the expression of FOXA2 protein] (PMID 36689145)
- [GCLM protein mutant form results in decreased abundance of Glutathione] which results in increased methylation of FTHL17B promoter (PMID 38830566)
- [GCLM protein mutant form results in decreased abundance of Glutathione] which results in decreased methylation of FZD9 promoter (PMID 38830566)
- Glutathione inhibits the reaction [Quartz results in decreased activity of G6PDX protein] (PMID 18370412)
- [GCLM protein mutant form results in decreased abundance of Glutathione] which results in decreased methylation of GALNT1 promoter (PMID 38830566)
- [GCLM protein mutant form results in decreased abundance of Glutathione] which results in increased expression of GALNT1 mRNA (PMID 38830566)
- [2-tert-butylhydroquinone results in increased activity of GCLC protein] which results in increased abundance of Glutathione (PMID 7955076)
- [Buthionine Sulfoximine results in decreased activity of GCLC protein] inhibits the reaction [indenoindole results in increased abundance of Glutathione] (PMID 7955076)
- [Buthionine Sulfoximine results in decreased activity of GCLC protein] which results in decreased abundance of Glutathione (PMID 15707499)
- [Cysteamine results in decreased activity of GCLC protein] which results in decreased abundance of Glutathione (PMID 15282320)
- GCLC mRNA results in increased abundance of Glutathione (PMID 26187465)
- GCLC protein affects the reaction [RXRA protein affects the abundance of Glutathione] (PMID 14978233)
- GCLC protein inhibits the reaction [Hydrogen Peroxide results in decreased abundance of Glutathione] (PMID 19914271)
- GCLC protein inhibits the reaction [IKBKB protein mutant form results in decreased abundance of Glutathione] (PMID 20159942)
- GCLC protein results in increased abundance of Glutathione (PMID 19914271, 7955076)
- [KEAP1 gene mutant form inhibits the reaction [Diquat results in decreased abundance of Glutathione]] which results in increased expression of GCLC mRNA (PMID 22762311)
- GCLM gene mutant form results in decreased abundance of Glutathione (PMID 20417186, 23704229, 24107266)
- [GCLM gene mutant form results in decreased abundance of Glutathione] which results in decreased susceptibility to Benzo(a)pyrene (PMID 24107266)
- GCLM protein affects the metabolism of Glutathione (PMID 22253057)
- GCLM protein affects the susceptibility to Glutathione (PMID 17584759)
- GCLM protein inhibits the reaction [IKBKB protein mutant form results in decreased abundance of Glutathione] (PMID 20159942)
- GCLM protein mutant form results in decreased abundance of Glutathione (PMID 22253057, 38830566)
- [GCLM protein mutant form results in decreased abundance of Glutathione] which results in decreased expression of TET3 mRNA (PMID 38830566)
- [GCLM protein mutant form results in decreased abundance of Glutathione] which results in decreased methylation of IGF1R promoter (PMID 38830566)
- GCLM protein results in increased chemical synthesis of Glutathione (PMID 22253057, 23135907)
- [acivicin results in decreased activity of GGT1 protein] which results in decreased susceptibility to Glutathione (PMID 19419996)
- GGT1 protein affects the reaction [acetaminophen cysteine results in decreased abundance of Glutathione] (PMID 15629191)
- [hexylglutathione results in decreased activity of GGT1 protein] which results in decreased susceptibility to Glutathione (PMID 19419996)
- Glutathione inhibits the reaction [[sodium arsenite results in increased abundance of Arsenic] which results in increased activity of GPT protein] (PMID 36689145)
- GPX1 protein affects the reaction [Acetaminophen results in decreased abundance of Glutathione] (PMID 16636302)
- [GPX1 protein co-treated with SOD1 protein] affects the reaction [Acetaminophen results in decreased abundance of Glutathione] (PMID 16636302)
- 1'-acetoxychavicol acetate analog inhibits the reaction [GSR protein results in increased reduction of Glutathione] (PMID 20230805)
- Glutathione inhibits the reaction [Alcohols results in decreased expression of GSR protein] (PMID 28803762)
- [diethyl maleate results in decreased abundance of Glutathione] which results in decreased expression of GSTK1 mRNA (PMID 22564015)
- GSTM5 protein affects the metabolism of Glutathione (PMID 9545290)
- GSTP1 protein affects the metabolism of [Atrazine co-treated with Glutathione] (PMID 15115887)
- Glutathione inhibits the reaction [2-chloroethyl ethyl sulfide results in increased phosphorylation of H2AX protein] (PMID 21722719)
- Glutathione inhibits the reaction [LHB protein results in increased abundance of HAS2 mRNA] (PMID 21220312)
- [Buthionine Sulfoximine results in decreased abundance of Glutathione] which results in increased expression of HMOX1 mRNA (PMID 18078826)
- Glutathione promotes the reaction [[Vehicle Emissions results in increased abundance of Particulate Matter] which results in increased expression of HMOX1 protein] (PMID 38768936)
- Glutathione inhibits the reaction [Brefeldin A results in increased expression of HSPA5 protein] (PMID 20493918)
- Glutathione inhibits the reaction [Thapsigargin results in increased expression of HSPA5 protein] (PMID 20493918)
- IDH2 protein mutant form results in increased abundance of Glutathione (PMID 27469509)
- Triazines inhibits the reaction [IDH2 protein mutant form results in increased abundance of Glutathione] (PMID 27469509)
- Glutathione inhibits the reaction [15-deoxy-delta(12,14)-prostaglandin J2 inhibits the reaction [IFNG protein results in increased phosphorylation of and results in increased activity of JAK2 protein]] (PMID 12847270)
- Glutathione inhibits the reaction [15-deoxy-delta(12,14)-prostaglandin J2 inhibits the reaction [IFNG protein results in increased phosphorylation of STAT1 protein]] (PMID 12847270)
- Glutathione promotes the reaction [IFNG protein results in increased phosphorylation of and results in increased activity of JAK2 protein] (PMID 12847270)
- Glutathione promotes the reaction [IFNG protein results in increased phosphorylation of STAT1 protein] (PMID 12847270)
- deoxynivalenol promotes the reaction [Glutathione results in increased expression of IGF1 mRNA] (PMID 19805407)
- deoxynivalenol inhibits the reaction [Glutathione results in increased expression of IGFALS mRNA] (PMID 19805407)
- deoxynivalenol promotes the reaction [Glutathione results in increased expression of IGFBP3 mRNA] (PMID 19805407)
- Glutathione inhibits the reaction [Melitten binds to and results in decreased activity of IKBKB protein] (PMID 17067557)
- Glutathione inhibits the reaction [Melitten inhibits the reaction [Nitroprusside results in increased activity of IKBKB protein]] (PMID 17067557)
- IKBKB protein affects the abundance of Glutathione (PMID 20159942)
- Glutathione deficiency promotes the reaction [Phenol results in increased secretion of IL1B protein] (PMID 17922553)
- Glutathione deficiency promotes the reaction [Tobacco Smoke Pollution results in increased secretion of and results in increased expression of IL1B protein] (PMID 26149495)
- [IL4 gene mutant form results in increased susceptibility to Acetaminophen] which results in decreased abundance of Glutathione (PMID 22107450)
- [Streptozocin co-treated with INS1 protein co-treated with Glutathione] affects the expression of SOD2 mRNA (PMID 25362599)
- Glutathione affects the reaction [Sodium Selenite results in increased expression of JUN mRNA] (PMID 18449455)
- Glutathione inhibits the reaction [Asbestos, Crocidolite results in increased expression of JUN mRNA] (PMID 15520183)
- Glutathione inhibits the reaction [tert-Butylhydroperoxide results in increased expression of JUN mRNA] (PMID 15105052)
- Glutathione inhibits the reaction [Asbestos, Crocidolite results in increased expression of JUNB mRNA] (PMID 15520183)
- Glutathione inhibits the reaction [1,2-dihydroxynaphthalene analog results in increased metabolism of KEAP1 protein] (PMID 25807370)
- Glutathione inhibits the reaction [2-(pro-1-ynyl)-5-(5,6-dihydroxypenta-1,3-diynyl)thiophene results in increased glutathionylation of KEAP1 protein] (PMID 20800667)
- Glutathione promotes the reaction [[Vehicle Emissions results in increased abundance of Particulate Matter] which results in decreased expression of KEAP1 protein] (PMID 38768936)
- KEAP1 gene mutant form inhibits the reaction [Diquat results in decreased abundance of Glutathione] (PMID 22762311)
- KEAP1 gene mutant form results in increased abundance of Glutathione (PMID 26827822)
- Glutathione inhibits the reaction [LHB protein results in increased abundance of PGR mRNA] (PMID 21220312)
- Glutathione inhibits the reaction [LHB protein results in increased abundance of PTGS2 mRNA] (PMID 21220312)
- Glutathione inhibits the reaction [LHB protein results in increased abundance of TNFAIP6 mRNA] (PMID 21220312)
- Glutathione inhibits the reaction [15-deoxy-delta(12,14)-prostaglandin J2 results in increased phosphorylation of MAPK1 protein] (PMID 12083801)
- Glutathione inhibits the reaction [ciglitazone results in increased phosphorylation of MAPK1 protein] (PMID 12083801)
- Glutathione inhibits the reaction [GW 1929 results in increased phosphorylation of MAPK1 protein] (PMID 12083801)
- Glutathione inhibits the reaction [Hydrogen Peroxide results in increased phosphorylation of MAPK1 protein] (PMID 12083801)
- Glutathione inhibits the reaction [15-deoxy-delta(12,14)-prostaglandin J2 results in increased phosphorylation of MAPK3 protein] (PMID 12083801)
- Glutathione inhibits the reaction [ciglitazone results in increased phosphorylation of MAPK3 protein] (PMID 12083801)
- Glutathione inhibits the reaction [GW 1929 results in increased phosphorylation of MAPK3 protein] (PMID 12083801)
- Glutathione inhibits the reaction [Hydrogen Peroxide results in increased phosphorylation of MAPK3 protein] (PMID 12083801)
- Glutathione inhibits the reaction [Acetaminophen results in increased phosphorylation of MAPK8 protein] (PMID 20423716)
- Glutathione inhibits the reaction [Dopamine results in increased phosphorylation of MAPK8 protein] (PMID 17481858)
- Glutathione inhibits the reaction [Acetaminophen results in increased phosphorylation of MAPK9 protein] (PMID 20423716)
- MET gene mutant form promotes the reaction [[Cholesterol, Dietary co-treated with Sodium Cholate] results in increased oxidation of Glutathione] (PMID 27394961)
- Glutathione inhibits the reaction [2-chloroethyl ethyl sulfide results in increased expression of MMP9 protein] (PMID 21722719)
- MST1R protein affects the reaction [Acetaminophen results in decreased abundance of Glutathione] (PMID 22575169)
- [MT1 protein co-treated with MT2 protein] affects the reaction [Glutathione affects the susceptibility to Doxorubicin] (PMID 20600803)
- Glutathione inhibits the reaction [Cadmium inhibits the reaction [Zinc results in increased activity of MTF1 protein]] (PMID 9507026)
- Glutathione inhibits the reaction [2-(pro-1-ynyl)-5-(5,6-dihydroxypenta-1,3-diynyl)thiophene results in increased expression of NFE2L2 protein] (PMID 20800667)
- Glutathione promotes the reaction [[Vehicle Emissions results in increased abundance of Particulate Matter] which results in increased expression of NFE2L2 protein] (PMID 38768936)
- NFE2L2 affects the abundance of Glutathione (PMID 19303893)
- NFE2L2 gene mutant form promotes the reaction [Diquat results in decreased abundance of Glutathione] (PMID 22762311)
- NFE2L2 gene mutant form results in decreased abundance of Glutathione (PMID 27633142, 29618784)
- [NFE2L2 gene mutant form results in increased susceptibility to Maneb] which results in decreased abundance of Glutathione (PMID 23764462)
- NFE2L2 protein affects the abundance of Glutathione (PMID 11287661)
- [NFE2L2 protein affects the susceptibility to [Air Pollutants results in increased abundance of Particulate Matter]] which affects the abundance of Glutathione (PMID 35204234)
- NFE2L2 protein inhibits the reaction [cinnamaldehyde results in decreased abundance of Glutathione] (PMID 28219650)
- NFE2L2 protein inhibits the reaction [Dinitrochlorobenzene results in decreased abundance of Glutathione] (PMID 28219650)
- NFE2L2 protein results in increased abundance of Glutathione (PMID 28219650)
- sulforaphane affects the reaction [NFE2L2 affects the abundance of Glutathione] (PMID 19303893)
- Glutathione inhibits the reaction [Melitten inhibits the reaction [Nitroprusside results in increased phosphorylation of NFKBIA protein]] (PMID 17067557)
- NGF protein affects the oxidation of Glutathione (PMID 23472850)
- NGF protein affects the reduction of Glutathione (PMID 23472850)
- Glutathione inhibits the reaction [2-chloroethyl ethyl sulfide results in increased expression of NOS2 protein] (PMID 21722719)
- Glutathione inhibits the reaction [orazipone inhibits the reaction [Lipopolysaccharides results in increased expression of NOS2 mRNA]] (PMID 18039960)
- Glutathione inhibits the reaction [[sodium arsenite results in increased abundance of Arsenic] which results in increased expression of NOX4 protein] (PMID 36689145)
- Glutathione inhibits the reaction [2-(pro-1-ynyl)-5-(5,6-dihydroxypenta-1,3-diynyl)thiophene results in increased expression of NQO1 protein] (PMID 20800667)
- [NR1I2 protein affects the susceptibility to Pregnenolone Carbonitrile] which affects the abundance of Glutathione (PMID 38971454)
- NR1I3 gene mutant form inhibits the reaction [pyrene results in decreased abundance of Glutathione] (PMID 26160115)
- Glutathione inhibits the reaction [mezerein results in increased activity of ODC1 protein] (PMID 3098411)
- Glutathione inhibits the reaction [Tetradecanoylphorbol Acetate results in increased activity of ODC1 protein] (PMID 3098411)
- [diethyl maleate results in decreased abundance of Glutathione] which results in increased expression of OGG1 mRNA (PMID 22564015)
- PANX1 gene mutant form results in decreased oxidation of Glutathione (PMID 29246445)
- SOD1 gene mutant form promotes the reaction [Glutathione results in increased expression of PLIN2 protein modified form] (PMID 27349771)
- Glutathione inhibits the reaction [Alcohols results in decreased expression of PPARA protein] (PMID 28803762)
- Quercetin promotes the reaction [Glutathione results in increased expression of PPARA mRNA] (PMID 25204422)
- SOD1 gene mutant form inhibits the reaction [Glutathione results in increased expression of PRDX2 protein] (PMID 27349771)
- PRKCD protein affects the abundance of Glutathione (PMID 15131007)
- PRKN protein affects the abundance of Glutathione (PMID 12915482)
- PRNP protein inhibits the reaction [manganese chloride results in decreased abundance of Glutathione] (PMID 17483122)
- Glutathione inhibits the reaction [2-chloroethyl ethyl sulfide results in increased expression of PTGS2 protein] (PMID 21722719)
- PTMA protein alternative form results in decreased abundance of Glutathione (PMID 19442654)
- PTMA protein inhibits the reaction [Dexamethasone results in decreased abundance of Glutathione] (PMID 9147362)
- Glutathione affects the reaction [Sodium Selenite results in increased expression of RELA mRNA] (PMID 18449455)
- Glutathione inhibits the reaction [Alcohols results in increased expression of RELA protein] (PMID 28803762)
- RELA protein affects the abundance of Glutathione (PMID 20159942)
- RXRA protein affects the abundance of Glutathione (PMID 14978233)
- SIRT1 protein results in decreased abundance of Glutathione (PMID 29134718)
- [SLC7A11 gene mutant form results in increased susceptibility to Paraquat] which results in decreased abundance of Glutathione (PMID 23085521)
- SLC7A11 results in increased abundance of Glutathione (PMID 19015640)
- [SLC7A11 results in increased abundance of Glutathione] which results in decreased abundance of Reactive Oxygen Species (PMID 19015640)
- [Sulfasalazine results in decreased activity of SLC7A11 protein] which results in decreased abundance of Glutathione (PMID 19015640)
- [[Sulfasalazine results in decreased activity of SLC7A11 protein] which results in decreased abundance of Glutathione] which results in increased abundance of Reactive Oxygen Species (PMID 19015640)
- SOD1 gene mutant form results in increased abundance of Glutathione (PMID 27349771)
- SOD1 protein affects the abundance of Glutathione (PMID 16377630)
- Thioacetamide promotes the reaction [SOD1 gene mutant form results in increased abundance of Glutathione] (PMID 27349771)
- Glutathione inhibits the reaction [Alcohols results in increased expression of SREBF1 protein] (PMID 28803762)
- STAT3 protein affects the abundance of Glutathione (PMID 20224768)
- Acetylcysteine inhibits the reaction [TALDO1 gene mutant form results in decreased abundance of Glutathione] (PMID 19436114)
